RAB6C
Type: protein
Organism: Homo sapiens
Identifier: Q9H0N0
Protein name: Ras-related protein Rab-6C

Curated causal relations that act on it:
KIF1C (Kinesin-like protein KIF1C) up-regulates the quantity of RAB6C by relocalization.
  Evidence (PMID 20360680; in vitro): Here, we identify Bicaudal-D-related protein 1 (BICDR-1) as an effector of the small GTPase Rab6 and key component of the molecular machinery that controls secretory vesicle transport in developing neurons. BICDR-1 interacts with kinesin motor Kif1C, the dynein/dynactin retrograde motor complex, regulates the pericentrosomal localization of Rab6-positive secretory vesicles and is required for neural development in zebrafish. In young neurons, BICDR-1 accumulates Rab6 secretory vesicles around the centrosome, restricts anterograde secretory transport and inhibits neuritogenesis. Later during development, BICDR-1 expression is strongly reduced, which permits anterograde secretory transport required for neurite outgrowth. These results indicate an important role for BICDR-1 as temporal regulator of secretory trafficking during the early phase of neuronal differentiation.